Subunit: HSF1
Organism: Homo sapiens

Complexes listed under this subunit:
- HSF1 x2 [PDB; PDB:5d5v, PDB:7dcj, PDB:7dcs, PDB:7dct, PDB:5hdn]
- HSF1-HSF2 complex: HSF1, HSF2 [CORUM, Compleat, hu.MAP, hu.MAP2; PMID 16336210]